Pyroptosis signaling pathways
Genome, Metabolism, or Immunity: Which Is the Primary Decider of Pancreatic Cancer Fate through Non-Apoptotic Cell Death?. Erfaneh Barar, et al. Biomedicines. 2023 Oct;11(10). PMC10603981, F3

Pyroptosis signaling pathways. Activation of every member of the non-canonical caspase family (caspase-4/-5/-11) via bacterial LPS initiates the non-canonical pyroptosis signaling pathway. The canonical signaling pathway is triggered by the activation of NLRP3 via PAMPs or DAMPs or by directly activating caspase1 via the MST1 byproduct (ROS), the main functional component of the inflammasome group. GSDM, the main executor of pyroptosis, is cleaved both by a canonical and non-canonical pathway, leading to the activation of the N-terminal domain, which results in the formation of pores. The other products of the canonical pathway are activated IL-1β and IL-18, which are released from the cell with DAMPs via GSMD-induced pores. Abbreviations: LPS, lipopolysaccharide; PAMPs, pathogen-associated molecular patterns; DAMPs, damage-associated molecular patterns; NLRP3, NOD-like Receptor Family Pyrin Domain Containing 3; ROS, Reactive Oxygen Species; GSDM, gasdermin; IL-1β, Interleukin-1 Beta; IL-18, Interleukin-18; MST1, Mammalian Sterile 20-Like Kinase 1. Created with BioRender.com. Accessed on 30 July 2023.

Text mining of the figure suggests these Homo sapiens genes: IRF6, CASP1, CASP2, CASP4, CASP5, CASP6, CASP8, CASP9, CASP10, CASP12, CASP14, CASP3, CASP7, MST1, STK4, NLRP3, STS, PYCARD, GSDMA, IL1A, IL1B, IL18
